PDZD11 (Homo sapiens): relations recorded in Comparative Toxicogenomics Database

PDZD11 is affected by Lactic Acid [PMID 30851411]; benzo[a]pyrene [PMID 27901495]; cyclosporin A [PMID 27989131]; doxorubicin [PMID 29803840]; methyl methanesulfonate [PMID 23649840, 26011545]; paracetamol [PMID 26690555]; sunitinib [PMID 31533062].